griseofulvin biosynthesis (MetaCyc pathway; reactions matched in BKMS-react)

1. acetyl-CoA + malonyl-CoA + soluble [acyl-carrier protein] + H+ = 1-(2,4-dihydroxy-6-methylphenyl)octane-1,3,5,7-tetrone-[acp] + coenzyme A + CO2 + H2O
   enzyme:  (EC 2.3.1)
   note: natural substrates, generic, protein
   ids: MetaCyc RXN-16531
2. S-adenosyl-L-methionine + 2-(2,4-dihydroxy-6-methylbenzoyl)benzene-1,3,5-triol = griseophenone D + S-adenosyl-L-homocysteine + H+
   enzyme:  (EC 2.1.1)
   note: natural substrates
   ids: MetaCyc RXN-16534
3. S-adenosyl-L-methionine + griseophenone D = griseophenone C + S-adenosyl-L-homocysteine + H+
   enzyme:  (EC 2.1.1)
   note: natural substrates
   ids: MetaCyc RXN-16535
4. S-adenosyl-L-methionine + desmethyl-dehydro-griseofulvin = dehydrogriseofulvin + S-adenosyl-L-homocysteine + H+
   enzyme:  (EC 2.1.1)
   note: natural substrates
   ids: MetaCyc RXN-16538
5. griseophenone C + chloride + FADH2 + dioxygen = griseophenone B + FAD + H2O
   enzyme:  (EC 1.14.19)
   note: natural substrates
   ids: MetaCyc RXN-16536
6. griseophenone B + NADPH + H+ + dioxygen = desmethyl-dehydro-griseofulvin + NADP+ + H2O
   enzyme:  (EC 1.14.19)
   note: natural substrates
   ids: MetaCyc RXN-16537
7. 1-(2,4-dihydroxy-6-methylphenyl)octane-1,3,5,7-tetrone-[acp] = 2-(2,4-dihydroxy-6-methylbenzoyl)benzene-1,3,5-triol + soluble [acyl-carrier protein]
   enzyme:  (EC 2.3.1)
   note: natural substrates, generic, protein
   ids: MetaCyc RXN-16532
8. dehydrogriseofulvin + NADPH + H+ = griseofulvin + NADP+
   enzyme:  (EC 1.3.1)
   note: natural substrates
   ids: MetaCyc RXN-16539
9. 2-(2,4-dihydroxy-6-methylbenzoyl)benzene-1,3,5-triol = norlichexanthone + H2O
   enzyme: no enzyme assigned
   note: natural substrates
   ids: MetaCyc RXN-16533
Gene names in square brackets are Swiss-Prot proteins with that EC number.